Reaction: dimethyl sulfoxide,NADH:oxygen oxidoreductase (S-oxidizing)
KEGG reaction R12320

## Equation
Dimethyl sulfoxide + NADH + H+ + Oxygen <=> Dimethyl sulfone + NAD+ + H2O

## Compounds
H2O (C00001, H2O)
NAD+ (C00003, C21H28N7O14P2)
NADH (C00004, C21H29N7O14P2)
Oxygen (C00007, O2)
H+ (C00080, H)
Dimethyl sulfone (C11142, C2H6O2S)
Dimethyl sulfoxide (C11143, C2H6OS)

## Substrate-product pairs
Dimethyl sulfone / Dimethyl sulfoxide (RC02554)

## Enzymes
assimilatory dimethylsulfide S-monooxygenase (EC 1.14.13.245)
